Relations of Homo sapiens PIK3AP1 in PhosphoSitePlus, through Pathway Commons

PIK3AP1 has its phosphorylation controlled by ABL1 [PMID 15893754, 16497976, 16946300, 18083107, 19605366, 20090780 and 8 more].